A compound

Properties:
Formula: C32H44N2O8
Exact mass: 584.3098
Mol weight: 584.70

Classification:
Phytochemical compounds > Alkaloids > Alkaloids derived by amination reactions > Terpenoid alkaloids

This compound is Lappaconitine.
KEGG compound C08694

Cross-references:
CAS: 32854-75-4
PubChem: 10887
KNApSAcK: C00001650
NIKKAJI: J20.714D
